Pathway figure: Mechanistic Pathway—From Inflammation to Colorectal Carcinogenesis
Paper: Integrating Inflammatory and Epigenetic Signatures in IBD-Associated Colorectal Carcinogenesis: Models, Mechanisms, and Clinical Implications. Kostas A. Triantaphyllopoulos, et al. Int J Mol Sci. 2025 Oct;26(19). PMC12524939, F1
Possible Homo sapiens genes, matched automatically to the figure's text: SFRP2, HOTAIR, TNF, MSH2, APC, MLH1, PMS2, EPCAM, GREM1, MUTYH, POLD1, PMS1, PTEN, MSH6, SMAD4, POLE

Caption: Mechanistic Pathway—From Inflammation to Colorectal Carcinogenesis. This schematic illustrates the multi-step cascade of molecular and cellular mechanisms involved in the transition from chronic intestinal inflammation to inflammation-driven colorectal cancer (CRC) development, particularly in the context of inflammatory bowel disease (IBD), with a focus on genetic and epigenetic regulation. Notes: Bottom right call-out. Familial disease (in pink background); CRC* predisposition of tumor suppressor genes promoted by epigenetic changes (in orange background); Hereditary Susceptibility genes to colorectal neoplasia (in white background). (see details in the text)
